A human disease entry

Genes
  WBP4 (WW domain binding protein 4)

Networks
  Spliceosome (nt06547)

The disease described above: Neurodevelopmental disorder with hypotonia, feeding difficulties, facial dysmorphism, and brain abnormalities
KEGG disease H02998
Category: Congenital malformation

Neurodevelopmental disorder with hypotonia, feeding difficulties, facial dysmorphism, and brain abnormalities (NEDHFDB) is a severe neurodevelopmental disorder featuring variable manifestations. Clinical manifestations include hypotonia, global developmental delay, severe intellectual disability, brain abnormalities, musculoskeletal, and gastrointestinal abnormalities. It has been reported that mutations in WBP4 cause this syndrome. WBP4 is part of the early spliceosomal complex.

Classification
  Human diseases in ICD-11 classification > 20 Developmental anomalies > LD90  Conditions with disorders of intellectual development as a relevant clinical feature
  Pathway-based classification of diseases > Replication, repair and transcription > nt06547  Spliceosome

Cross-references
  ICD-11: LD90.Y
  OMIM: 620852

References
  Engal E et al. Bi-allelic loss-of-function variants in WBP4, encoding a spliceosome protein, result in a variable neurodevelopmental syndrome. Am J Hum Genet 110:2112-2119 (2023) doi:10.1016/j.ajhg.2023.10.013
